Organism: Pseudomonas putida (strain GB-1)

Member: 2-dehydro-3-deoxyphosphooctonate aldolase, gene kdsA (PputGB1_1165), UniProt B0KSB8, EC 2.5.1.55
  D-arabinose 5-phosphate + phosphoenolpyruvate + H2O = 3-deoxy-alpha-D-manno-2-octulosonate-8-phosphate + phosphate [RHEA:14053]
  Location: Cytoplasm
  Evidence for the pathway: by sequence model
Member: 3-deoxy-manno-octulosonate cytidylyltransferase, gene kdsB (PputGB1_1478), UniProt B0KF43, EC 2.7.7.38
  3-deoxy-alpha-D-manno-oct-2-ulosonate + CTP = CMP-3-deoxy-beta-D-manno-octulosonate + diphosphate [RHEA:23448]
  Location: Cytoplasm
  Evidence for the pathway: by sequence model

Pathway: lipopolysaccharide biosynthesis (bacterial outer membrane biogenesis) in Pseudomonas putida (strain GB-1).
